Pathway figure: Molecular connections between components of circadian clocks and the immune system
Paper: Molecular Interactions Between Components of the Circadian Clock and the Immune System. Sophia Hergenhan, et al. J Mol Biol. 2020 May 29;432(12):3700-3713. PMC7322557, F1
Possible Homo sapiens genes, matched automatically to the figure's text: CCR2, EZH2, CCL2, CLOCK, BMAL1, CCL8, S100A8, RORA, IL16, NFIL3
Possible Mus musculus genes, matched automatically to the figure's text: ac, Ccr2, Ezh2, Ccl2, Clock, Bmal1, Ccl8, S100a8, Rora, Il16, Nfil3

Caption: Molecular connections between components of circadian clocks and the immune system. BMAL1, in a heterodimer with CLOCK, represses the expression of CCL2, CCL8, S100a8, and TLR9 by binding to E-box motifs. BMAL1 also recruits the Polycomb repressor complex 2 (PRC2) to the promoter of these genes. The histone methyltransferase EZH2 (a member of PRC2) induces the trimethylation of histone H3 at lysine 27 within the Ccl2, Ccl8, and S100a8 promoter region leading to reduced transcription. BMAL1 is also able to dimerize with RelB, thus blocking a subunit of the proinflammatory transcription factor NFκB. On the contrary, BMAL1 positively controls the antiinflammatory protein NRF2. The histone acetyl transferase CLOCK acetylates the RelA subunit (NFκB) and glucocorticoid receptors, thereby regulating their DNA binding capacity. The transcription of BMAL1 and CLOCK is under direct control of the repressors CRY and PER. Additionally, translation of BMAL1 is inhibited by miR-155. PER binds together with PPARγ to an E-box in the Ccr2 promoter region, downregulating its transcription. CRY dimerizes with the adenylyl cyclase (AC) to inhibit its function. BMAL1 upregulates the transcription of the two metabolic genes Nr1d1 (REV-ERBα) and RORα via E-Box motifs. RORα upregulates the transcription of IκBα, the major transcriptional inhibitor of the NFκB signaling pathway, as well as Ccl2. REV-ERBα binds histone deacetylase 3 (HDAC3) and the nuclear hormone corepressor (NCoR) to inhibit the transcription of Ccl2, Il-6, Nlrp3, and Il1b while at the same time upregulating the transcription of Nfil3 via E-box and ROR elements.
